Drug group: Retaspimycin
KEGG drug group DG01880

Members
D09375  Retaspimycin (USAN/INN)
D09376  Retaspimycin hydrochloride (USAN)
